RAD50 mutation
KEGG variant 10111v1, Homo sapiens
Type: Loss of function
Gene: RAD50  DNA repair protein RAD50

[Variations]
  mutations; OmimVar: 604040

[Networks]
  Double-strand break repair (nt06506)

[Diseases]
  Nijmegen breakage syndrome (H01344)

[References]
  Waltes R et al. Human RAD50 deficiency in a Nijmegen breakage syndrome-like disorder. Am J Hum Genet 84:605-16 (2009) PMID:19409520
